ALT-803
Type: antibody

Targets:
1. Interleukin-15 receptor [IL2RB|IL15RA|IL2RG] (agonist; pEC50 10.8; human; PMID 22019703)
2. Interleukin-15 receptor [IL2RB|IL15RA|IL2RG] (agonist; pIC50 12.3; human; PMID 19710453)